PSEN1
Type: protein
Organism: Homo sapiens
Identifier: P49768
Protein name: Presenilin-1

Targets:
- PSEN1 down-regulates CTNNB1 by binding. PMID 2195779
- PSEN1 is a component of gamma-secretase (complex). PMID 25610395
- PSEN1 up-regulates NOTCH (protein family) by cleavage; target in gamma-secretase. PMID 10593990
- PSEN1 up-regulates NOTCH1 by cleavage; target in gamma-secretase. PMID 10593990
- PSEN1 up-regulates gamma-secretase (complex) by cleavage. PMID 10497236, PMID 10593990